MNXR183242: reaction in the MetaNetX namespace

Reaction: iodide (MNXM1371248) + H(+) (MNXM1) + Thyroglobulin 3-Iodotyrosine (MNXM5953) = Thyroglobulin L-tyrosine (MNXM728888) + diiodine (MNXM945)
Mass and charge balanced.
Compounds:
- iodide (MNXM1371248; chebi:16382), I, charge -1, SMILES [I-]
- H(+) (MNXM1; mnx:PROTON), H, charge 1, SMILES [H+]
- Thyroglobulin 3-Iodotyrosine (MNXM5953; chebi:80692), C10H9IN2O3*2, charge 0, SMILES [*]NC(=O)[C@H](CC1=CC=C(O)C(I)=C1)NC([*])=O
- Thyroglobulin L-tyrosine (MNXM728888; seedM:cpd16536), C10H10N2O3*2, charge 0, SMILES [*]NC(=O)[C@H](CC1=CC=C(O)C=C1)NC([*])=O
- diiodine (MNXM945; chebi:17606), I2, charge 0, SMILES II

The same reaction in each source database:
- ModelSEED rxn39906: I2 + Thyroglobulin L-tyrosine = H+ + I- + Thyroglobulin 3-Iodotyrosine
